Compound: trans-1,2-Dichloroethene
KEGG compound C06791
Also called: trans-Acetylene dichloride

Properties:
  Formula: C2H2Cl2
  Exact mass: 95.9534
  Mol weight: 96.94

Reactions:
  Trichloroethene + 2 H+ <=> trans-1,2-Dichloroethene + Hydrochloric acid (R05500, EC 1.21.99.5)
  trans-1,2-Dichloroethene + 2 H+ <=> Vinyl chloride + Hydrochloric acid (R05502, EC 1.97.1.-)

Pathways:
  Chloroalkane and chloroalkene degradation (map00625)
  Metabolic pathways (map01100)
  Microbial metabolism in diverse environments (map01120)

Cross-references:
  CAS: 540-59-0
  PubChem: 9011
  ChEBI: 29027
  J-GLOBAL: J3.642K
